Relations of Homo sapiens TMEM72-AS1 in Comparative Toxicogenomics Database, through Pathway Commons

TMEM72-AS1 is affected by aflatoxin B1 [PMID 30157460]; malathion [PMID 37047231].